A lipid-related gene of Rattus norvegicus (LIPID MAPS Proteome Database).

EC Number: 1.3.1.94
Catalytic Activity: A 3-oxo-5-alpha-steroid + NADP(+) = a 3-oxo- Delta(4)-steroid + NADPH
Catalytic Activity: Ditrans,polycis-dolichol + NADP(+) = ditrans,polycis-polyprenol + NADPH
Function: Plays a key role in early steps of protein N-linked glycosylation by being required for the conversion of polyprenol into dolichol. Dolichols are required for the synthesis of dolichol-linked monosaccharides and the oligosaccharide precursor used for N-glycosylation. Acts as a polyprenol reductase that promotes the reduction of the alpha-isoprene unit of polyprenols into dolichols in a NADP-dependent mechanism. Also able to convert testosterone (T) into 5-alpha-dihydrotestosterone (DHT)
Pathway: Protein modification; protein glycosylation.
Similarity: Belongs to the steroid 5-alpha reductase family. Polyprenol reductase subfamily
Subcellular Location: Endoplasmic reticulum membrane ; Multi-pass membrane protein .
Tissue Specificity: Expressed in the 2 tissues tested i.e. testis and liver
KEGG pathways: Steroid hormone biosynthesis
Reactome pathways: Androgen biosynthesis; Asparagine N-linked glycosylation; Biosynthesis of the N-glycan precursor (dolichol lipid-linked oligosaccharide, LLO) and transfer to a nascent protein; Metabolism; Metabolism of lipids and lipoproteins; Metabolism of proteins; Metabolism of steroid hormones and vitamin D; Post-translational protein modification; Synthesis of Dolichyl-phosphate; Synthesis of substrates in N-glycan biosythesis
GO function: 3-oxo-5-alpha-steroid 4-dehydrogenase activity (ISS); cholestenone 5-alpha-reductase activity (IEA); oxidoreductase activity, acting on the CH-CH group of donors, NAD or NADP as acceptor (ISS)
GO process: dolichol-linked oligosaccharide biosynthetic process (ISS); dolichol metabolic process (ISS); polyprenol catabolic process (ISS); protein glycosylation (IEA)
GO component: endoplasmic reticulum (ISS); integral component of membrane (IEA)
Domains: 3-oxo-5-alpha-steroid 4-dehydrogenase, C-terminal

The entry described above is Srd5a3, steroid 5 alpha-reductase 3 (Rattus norvegicus).